# 5-Bromo-L-tryptophan + H2O <=> 5-Bromoindole + Pyruvate + Ammonia
KEGG reaction R13745

[Equation]
5-Bromo-L-tryptophan + H2O <=> 5-Bromoindole + Pyruvate + Ammonia

[Substrate-product pairs]
5-Bromo-L-tryptophan / 5-Bromoindole (RC00209)

[Pathways]
Biosynthesis of various other secondary metabolites (map00997)
Metabolic pathways (map01100)
Biosynthesis of secondary metabolites (map01110)

[Modules]
Aetokthonotoxin biosynthesis, tryptophan => aetokthonotoxin (M01073)

[Enzymes]
(EC 4.1.99.-)

[Orthologs]
5-bromo-tryptophanase (aetE, K29229)

[Comment]
PLP-dependent tryptophanase

[References]
Adak S et al. From Tryptophan to Toxin: Nature's Convergent Biosynthetic Strategy to Aetokthonotoxin. J Am Chem Soc 144:2861-2866 (2022) PMID:35142504
